Organism: Escherichia coli K-12 MG1655
Source: RegulonDB 14.5
Regulator type: small RNA
Targets: 1 genes (0 activated, 1 repressed, 0 both)
Sequences: binding site in capitals, flanks in lower case

Regulated transcription units and genes:
- shoB: shoB, toxic peptide ShoB
    repressor, site tggtgtggagTGCAGCATGCACCCTCAAtaactcgcac at -84.5 from the first gene; weak evidence (inferred from mutant phenotype). PMID 18710431

Regulon: OhsC regulon
Encoded by: ohsC
Also called: RyfC; OhsC
